MNXR200947: reaction in the MetaNetX namespace

Reaction: adenosine 3',5'-bisphosphate + tauro-alpha-muricholate 7-sulfate + H(+) = 3'-phosphoadenylyl sulfate + tauro-alpha-muricholate
Mass and charge balanced.

The same reaction in each source database:
- Rhea 67580: tauro-alpha-muricholate + 3'-phosphoadenylyl sulfate = tauro-alpha-muricholate 7-sulfate + adenosine 3',5'-bisphosphate + H(+)
